A compound

[Properties]
Formula: C9H14N3O9P
Exact mass: 339.0468
Mol weight: 339.20

[Reactions]
this compound <=> Aminoimidazole ribotide + CO2 (R04209, EC 4.1.1.21)
ATP + this compound + L-Aspartate <=> ADP + Orthophosphate + 1-(5'-Phosphoribosyl)-5-amino-4-(N-succinocarboxamide)-imidazole (R04591, EC 6.3.2.6)
5-Carboxyamino-1-(5-phospho-D-ribosyl)imidazole <=> this compound (R07405, EC 5.4.99.18)

[Pathways]
Purine metabolism (map00230)
Metabolic pathways (map01100)
Biosynthesis of secondary metabolites (map01110)

[Modules]
De novo purine biosynthesis, PRPP + glutamine => IMP (M00048)

This compound is 1-(5-Phospho-D-ribosyl)-5-amino-4-imidazolecarboxylate.
KEGG compound C04751
Also called: 1-(5'-Phosphoribosyl)-5-amino-4-imidazolecarboxylate; 1-(5'-Phosphoribosyl)-5-amino-4-carboxyimidazole; 5'-Phosphoribosyl-5-amino-4-imidazolecarboxylate; 1-(5'-Phosphoribosyl)-4-carboxy-5-aminoimidazole; 5'-Phosphoribosyl-4-carboxy-5-aminoimidazole; 5-Amino-1-(5-phospho-D-ribosyl)imidazole-4-carboxylate

[Cross-references]
PubChem: 7321
ChEBI: 28413
PDB-CCD: C2R[PDBj]
J-GLOBAL: J38.129B
